Organism: Oryza sativa subsp. japonica (Rice)

Sub-pathway: 4-aminobenzoate from chorismate
Step 1 of 2: Probable aminodeoxychorismate synthase, chloroplastic, gene ADCS (Os06g0699700), UniProt Q5Z856, EC 2.6.1.85
  chorismate + L-glutamine = 4-amino-4-deoxychorismate + L-glutamate [RHEA:11672]
  Location: Plastid, chloroplast

Sub-pathway: 5,6,7,8-tetrahydrofolate from 7,8-dihydrofolate
Step 1 of 1: Putative bifunctional dihydrofolate reductase-thymidylate synthase, gene Os12g0446900, UniProt Q2QRX6, EC 1.5.1.3, 2.1.1.45
  (6S)-5,6,7,8-tetrahydrofolate + NADP(+) = 7,8-dihydrofolate + NADPH + H(+) [RHEA:15009]
  dUMP + (6R)-5,10-methylene-5,6,7,8-tetrahydrofolate = 7,8-dihydrofolate + dTMP [RHEA:12104]

Pathway: tetrahydrofolate biosynthesis (cofactor biosynthesis) in Oryza sativa subsp. japonica (Rice).
